EC 1.3.1.31: 2-enoate reductase

Reaction catalysed:
- butanoate + NAD(+) = (2E)-2-butenoate + NADH + H(+)
Other names: enoate reductase
Comments:
- Acts, in the reverse direction, on a wide range of alkyl and aryl alphabeta-unsaturated carboxylate ions; 2-butenoate was the best substrate tested.
Class: Oxidoreductases (EC 1.-.-.-) > Acting on the CH-CH group of donors (EC 1.3.-.-) > With NAD(+) or NADP(+) as acceptor (EC 1.3.1.-)
Rhea reactions: butanoate + NAD(+) = (2E)-2-butenoate + NADH + H(+) (RHEA:10200)
Cofactors recorded on its proteins: FMN (2), iron-sulfur cluster (1), FAD (1)

Swiss-Prot proteins (2 in 2 organisms):
- Clostridium tyrobutyricum: P11887
- Kluyveromyces lactis (strain ATCC 8585 / CBS 2359 / DSM 70799 / NBRC 1267 / NRRL Y-1140 / WM37) (Yeast) (Candida sphaerica): KYE1 (P40952)
